# CK1

Organism: Saccharomyces cerevisiae
Source: iPTMnet
Note: the organism is that of the substrates

Substrates (phosphorylation sites) (1):
- TPO1 (polyamine transporter TPO1): T52 (UniProt); PMID 15637075
